Relations of Homo sapiens MIR508 in Comparative Toxicogenomics Database, through Pathway Commons
Pathway Commons computed the links between genes from records about chemicals. Many just mean that two genes share a chemical or a treatment in the cited papers.

MIR508 has its expression controlled by TP73 [PMID 21245298].
MIR508 is affected by arsenite(3-) [PMID 22728250]; benzo[a]pyrene [PMID 27901495]; bisphenol A [PMID 31601247]; chromium(6+) [PMID 35101437]; progesterone [PMID 22950660]; sirolimus; sodium arsenite [PMID 34032870]; valproic acid [PMID 29154799].